Pathway figure: Phospholipid synthesis
Paper: Metabolic Interdependence of Obligate Intracellular Bacteria and Their Insect Hosts . Evelyn Zientz, et al. Microbiol Mol Biol Rev. 2004 Dec;68(4):745-770. PMC539007, F8

Caption: Phospholipid synthesis. In Buchnera the complete biosynthetic pathway except cardiolipin synthase is missing. If cardiolipin synthase is still active, the respective precursors, CDP-diacylglycerol and phosphatidylglycerol, have to be provided by the host. In “Candidatus Blochmannia,” only the glycerol-3-phosphate O-acyltransferase specific for the first acyltransfer is missing, while in Wigglesworthia the pathway is complete. Missing steps are highlighted in grey.
